Identification of genes in the camp-mediated signaling pathway whose expression was altered in association with recovery
Clinical, Molecular and Genetic Changes in Response to a Left Ventricular Assist Device. Jennifer L. Hall, et al. J Am Coll Cardiol. ;57(6):641-652. PMC3381801, F3

Identification of genes in the camp-mediated signaling pathway whose expression was altered in association with recovery. Shaded symbols represent genes whose expression was significantly altered in explanted vs. implanted samples. (Hall et al, 2007).
